Drug group: Serotonin and norepinephrine reuptake inhibitor (SNRI)
KEGG drug group DG01658

Class:
  Neuropsychiatric agent

Members:
  Venlafaxine
  D08670  Venlafaxine (INN)
  D00821  Venlafaxine hydrochloride (JAN/USP)  <JP/US>
  D12403  Venlafaxine besylate monohydrate  <US>
  Milnacipran
  D08222  Milnacipran (INN)
  D01107  Milnacipran hydrochloride (JAN/USAN)  <JP/US>
  Duloxetine
  D07880  Duloxetine (INN)
  D01179  Duloxetine hydrochloride (JAN/USP)  <JP/US>
  Desvenlafaxine
  D07793  Desvenlafaxine (INN)  <US>
  D02570  Desvenlafaxine succinate (USAN); Desvenlafaxine succinate hydrate (JAN)  <US>
  D11619  Desvenlafaxine succinate anhydrous
